LPS-assembly protein LptD (gene LPTD, UniProt A0Q5D8, HMDBP13803)

Organism: Francisella tularensis subsp. novicida U112
Specific function: Together with LptE, is involved in the assembly of lipopolysaccharide (LPS) at the surface of the outer membrane.
Domains: LptD (PF04453), LptD_N (PF03968)

Associated metabolites
Lipopolysaccharide

Gene Ontology
Biological process: response to organic substance; Gram-negative-bacterium-type cell outer membrane assembly; lipopolysaccharide transport
Cellular component: cell outer membrane

References
PMID 17550600